# 2-Methyl-trans-aconitate
KEGG compound C21250

Properties:
- Formula: C7H8O6
- Exact mass: 188.0321
- Mol weight: 188.13

Reactions:
- 2-Methylcitrate <=> 2-Methyl-trans-aconitate + H2O (R11263, EC 4.2.1.117)
- 2-Methyl-trans-aconitate <=> (Z)-But-2-ene-1,2,3-tricarboxylate (R11264, EC 5.3.3.-)

Pathways:
- Propanoate metabolism (map00640)
- Metabolic pathways (map01100)
- Microbial metabolism in diverse environments (map01120)

Modules:
- Methylcitrate cycle (M00982)

Cross-references:
- PubChem: 315661349
